MGC16025: pathway-derived functional interactions
Reactome functional interaction network. Organism: Homo sapiens.

- MGC16025 is acted on by [activation] NUP153, NUP210, PP7052.
- MGC16025 is functionally linked, without direction, to [same complex, shared input] RAN, SUMO1.